Pathway figure: Targeting signaling pathways in prostate cancer: mechanisms and clinical trials
Paper: Targeting signaling pathways in prostate cancer: mechanisms and clinical trials. Yundong He, et al. Signal Transduct Target Ther. 2022;7:198. PMC9232569, F7
Automatic matches of the figure's words to Homo sapiens gene names (unchecked): WNT5A, ROR1, CTNNB1, APC, GSK3B, RNF43

Caption: The WNT signaling pathway and targeting therapeutic strategies. WNT ligands bind to FZD and LRP5/6 receptors to phosphorylate DVL, and then phosphorylated DVL recruits the destruction complex to the plasma membrane. This inhibits GSK3 and prevents phosphorylation of β-catenin, resulting in the stabilization and accumulation of β-catenin proteins to form a complex with TCF/LEF in the nucleus, thereby activating the transcription of downstream target genes. There are several targeting strategies that prevent the activation of WNT signaling, such as targeting WNT ligands and their receptors, inhibiting the WNT secretion by targeting porcupine, and disrupting the interaction between CBP and β-catenin
